Organism: Homo sapiens

Regulation collected from pathway and interaction resources:
1. FOXP3 (Forkhead box protein P3) regulates transcription of [this gene product] [HTRIdb; PMID 20554955]

Intercellular roles and location: intracellular

Target: PCED1B
Identifier: Q96HM7
Protein name: PC-esterase domain-containing protein 1B